Curated chemical-gene interactions, Comparative Toxicogenomics Database
Organism: Macaca fascicularis

Effects on cell and tissue processes:
- the compound results in decreased chlorinated hydrocarbon catabolic process, in Microsomes, Liver (PMID 28647665)
- [the compound results in decreased chlorinated hydrocarbon catabolic process] which results in decreased hydrolysis of Fluorescent Dyes, in Microsomes, Liver (PMID 28647665)

Compound: Loperamide (MeSH D008139)
